Organism: Homo sapiens
Assembly: Heterotetramer

Components:
- RBX1 (E3 ubiquitin-protein ligase RBX1, UniProt P62877), 1 copy
- CUL4B (Cullin-4B, UniProt Q13620), 1 copy
- DDB1 (DNA damage-binding protein 1, UniProt Q16531), 1 copy
- DCAF5 (DDB1- and CUL4-associated factor 5, UniProt Q96JK2), 1 copy

EC: 2.3.2.27
Reactome: R-HSA-976149
PDB structures: 3I89
Evidence: biological system reconstruction evidence based on inference from background scientific knowledge used in manual assertion (ECO:0005547)
References: PMID 29691401, PMID 30442713

Complex: CRL4-DCAF5 E3 ubiquitin ligase complex, CUL4B variant
Complex Portal accession: CPX-2783

E3 ubiquitin ligase which catalyzes the transfer of ubiquitin from an E2 enzyme to a substrate bound to a substrate receptor DCAF5. The complex is active in the ubiquitination and degradation of lysine-methylated non-histone proteins. Regulates the self-renewal and pluripotency or multipotency of embryonic and many adult stem cells.

Properties: The cullin protein (CUL4A/B) acts as an assembly factor that provides a scaffold for assembly of a RING box-domain protein (RBX1), the adaptor protein (DDB1) and a substrate receptor known as a DCAFs (DDB1 and Cullin4-Associated Factor) recruited by DDB1 which in turn recognize specific substrate proteins for ubiquitination. DDB1 uses one of its three beta-propeller domains to anchor to the N-terminal region of CUL4 whilst the other two form an interwoven double-propeller U-shaped fold which provide a binding surface for DCAF proteins.

Gene Ontology: Cul4B-RING E3 ubiquitin ligase complex (GO:0031465); ubiquitin binding (GO:0043130); ubiquitin protein ligase activity (GO:0061630); regulation of stem cell population maintenance (GO:2000036)